URI1 (chromosome 19 open reading frame 2)
Signalling relations curated in SPIKE. Organism: Homo sapiens.

Interacts with: ADRM1 (IP) [PMID 16713569]; MAP3K3 (Y2H) [PMID 14743216, 17145710]